Candidate Homo sapiens genes, from OCR of the figure and alias matching: LPA, HMGCR, RHO, LATS1, LATS2, AMOTL1

Caption: Regulation of the Hippo pathway by multiple upstream signals. Gαq/11-, Gα12/13-, and Gαi/o-coupled GPCRs signals activate YAP/TAZ via promoting Rho GTPase activation and cytoskeleton assembling, leading to the inhibition of LATS1/2 kinase activity; while Gαs-coupled GPCRs exert opposing roles on YAP/TAZ activation. The mevalonate cholesterol biosynthesis pathway, which is required for membrane localization and activation of Rho GTPase, promotes YAP/TAZ nuclear localization and activation. Inhibition of the mevalonate pathway is a potential way to target YAP/TAZ in human cancer. Under glucose deprivation condition, AMPK is activated to inhibit YAP/TAZ via direct phosphorylation on YAP/TAZ or via AMOTL-LATS1/2 axis
Paper: Regulation of TAZ in cancer. Xin Zhou, et al. Protein Cell. 2016 Aug;7(8):548-561. PMC4980330, F2
Pathway figure: Regulation of the Hippo pathway by multiple upstream signals
